Ortholog: ceramide phosphoethanolamine synthase
KEGG ortholog K26283
Symbol: CPES
EC: 2.7.8.48

## Reactions catalysed
CDP-ethanolamine + N-Acylsphingosine <=> CMP + Ceramide phosphoethanolamine (R01503)

## Pathways
Sphingolipid metabolism (map00600)

## Functional classification
Enzymes > 2. Transferases > 2.7  Transferring phosphorus-containing groups > 2.7.8  Transferases for other substituted phosphate groups > 2.7.8.48  ceramide phosphoethanolamine synthase

## Genes in model organisms
Drosophila melanogaster (fruit fly): Cpes

## Cross-references
GO: 0002950

## References
Vacaru AM et al. Ceramide phosphoethanolamine biosynthesis in Drosophila is mediated by a unique ethanolamine phosphotransferase in the Golgi lumen. J Biol Chem 288:11520-30 (2013) doi:10.1074/jbc.M113.460972
